Organism: Rattus norvegicus
Source: iPTMnet
Note: the organism is that of the substrates

Substrates (phosphorylation sites) (2):
- Myl9 (myosin light chain 9): S20 (UniProt); PMID 8702756
- Shtn1 (shootin 1): S101 (UniProt); S249 (UniProt); PMID 23453953

Enzyme: PAK1
